Organism: Arabidopsis thaliana
Source: PlantRegMap (part 1 of 2)

Targets (857):
- LHY (AT1G01060), Homeodomain-like superfamily protein: ChIP-seq (seedling)
- RCAR1 (AT1G01360), regulatory component of ABA receptor 1: ChIP-seq (seedling)
- GPAT2 (AT1G02390), glycerol-3-phosphate acyltransferase 2: ChIP-seq (seedling)
- BGLU11 (AT1G02850), beta glucosidase 11: ChIP-seq (seedling)
- AT1G03030, P-loop containing nucleoside triphosphate hydrolases superfamily protein: ChIP-seq (seedling)
- AT1G03400, 2-oxoglutarate (2OG) and Fe(II)-dependent oxygenase superfamily protein: ChIP-seq (seedling)
- ABCI19 (AT1G03905), P-loop containing nucleoside triphosphate hydrolases superfamily protein: ChIP-seq (seedling)
- AT1G04420, NAD(P)-linked oxidoreductase superfamily protein: ChIP-seq (seedling)
- YUC3 (AT1G04610), YUCCA 3: ChIP-seq (seedling)
- AT1G04720, tRNA-Met: ChIP-seq (seedling)
- CLE20 (AT1G05065), CLAVATA3/ESR-RELATED 20: ChIP-seq (seedling)
- AT1G05136, uncharacterized protein: ChIP-seq (seedling)
- AT1G05370, Sec14p-like phosphatidylinositol transfer family protein: ChIP-seq (seedling)
- UGT75B2 (AT1G05530), UDP-glucosyl transferase 75B2: ChIP-seq (seedling)
- AT1G05650, Pectin lyase-like superfamily protein: ChIP-seq (seedling)
- AT1G05660, Pectin lyase-like superfamily protein: ChIP-seq (seedling)
- AT1G05785, Got1/Sft2-like vescicle transport protein family: ChIP-seq (seedling)
- ARI5 (AT1G05890), RING/U-box superfamily protein: ChIP-seq (seedling)
- AT1G06320, uncharacterized protein: ChIP-seq (seedling)
- AT1G07560, Leucine-rich repeat protein kinase family protein: ChIP-seq (seedling)
- AT1G07830, ribosomal protein L29 family protein: ChIP-seq (seedling)
- PSAO (AT1G08380), photosystem I subunit O: ChIP-seq (seedling)
- AT1G08390, recQ-mediated instability-like protein: ChIP-seq (seedling)
- VAP27-2 (AT1G08820), vamp/synaptobrevin-associated protein 27-2: ChIP-seq (seedling)
- CAX11 (AT1G08960), cation exchanger 11: ChIP-seq (seedling)
- AT1G09010, glycoside hydrolase family 2 protein: ChIP-seq (seedling)
- SARA1A (AT1G09180), secretion-associated RAS super family 1: ChIP-seq (seedling)
- CRT1b (AT1G09210), calreticulin 1b: ChIP-seq (seedling)
- PUP16 (AT1G09860), purine permease 16: ChIP-seq (seedling)
- AT1G09870, histidine acid phosphatase family protein: ChIP-seq (seedling)
- AT1G10350, DNAJ heat shock family protein: ChIP-seq (seedling)
- AT1G10417, RUN/FYVE domain protein: ChIP-seq (seedling)
- emb2004 (AT1G10510), RNI-like superfamily protein: ChIP-seq (seedling)
- AT1G10530, D-ribose-binding periplasmic protein: ChIP-seq (seedling)
- PUB18 (AT1G10560), plant U-box 18: ChIP-seq (seedling)
- AT1G10652: ChIP-seq (seedling)
- FD1 (AT1G10960), ferredoxin 1: ChIP-seq (seedling)
- AT1G11170, lysine ketoglutarate reductase trans-splicing-like protein (DUF707): ChIP-seq (seedling)
- AT1G11210, cotton fiber protein, putative (DUF761): ChIP-seq (seedling)
- SD1-13 (AT1G11350), S-domain-1 13: ChIP-seq (seedling)
- AT1G11410, S-locus lectin protein kinase family protein: ChIP-seq (seedling)
- RPF1 (AT1G12700), RNA processing FACTOR: ChIP-seq (seedling)
- RBL6 (AT1G12750), RHOMBOID-like protein 6: ChIP-seq (seedling)
- ST4B (AT1G13420), sulfotransferase 4B: ChIP-seq (seedling)
- LAG13 (AT1G13580), LAG1 longevity assurance-like protein: ChIP-seq (seedling)
- AT1G13640, Phosphatidylinositol 3- and 4-kinase family protein: ChIP-seq (seedling)
- QUL1 (AT1G13860), QUASIMODO2 LIKE 1: ChIP-seq (seedling)
- AT1G13910, Leucine-rich repeat (LRR) family protein: ChIP-seq (seedling)
- AT1G14020, O-fucosyltransferase family protein: ChIP-seq (seedling)
- AT1G14070: ChIP-seq (seedling)
- AT1G14130, 2-oxoglutarate (2OG) and Fe(II)-dependent oxygenase superfamily protein: ChIP-seq (seedling)
- AT1G14500, Ankyrin repeat family protein: ChIP-seq (seedling)
- THH1 (AT1G14530), tobamovirus multiplication-like protein (DUF1084): ChIP-seq (seedling)
- AT1G14780, MAC/Perforin domain-containing protein: ChIP-seq (seedling)
- HMGA (AT1G14900), high mobility group A: ChIP-seq (seedling)
- AT1G15175, ncRNA: ChIP-seq (seedling)
- AT1G15180, MATE efflux family protein: ChIP-seq (seedling)
- AT1G15250, Zinc-binding ribosomal protein family protein: ChIP-seq (seedling)
- AT1G15260, LOW protein: ATP-dependent RNA helicase-like protein: ChIP-seq (seedling)
- ATNTT2 (AT1G15500), TLC ATP/ADP transporter: ChIP-seq (seedling)
- AT1G15970, DNA glycosylase superfamily protein: ChIP-seq (seedling)
- PnsB1 (AT1G15980), NDH-dependent cyclic electron flow 1: ChIP-seq (seedling)
- AT1G16020, vacuolar fusion protein (DUF1712): ChIP-seq (seedling)
- TLP8 (AT1G16070), tubby like protein 8: ChIP-seq (seedling)
- AT1G16080, nuclear protein: ChIP-seq (seedling)
- AT1G16100, tRNA-Lys: ChIP-seq (seedling)
- WAKL6 (AT1G16110), wall associated kinase-like 6: ChIP-seq (seedling)
- WAKL1 (AT1G16120), wall associated kinase-like 1: ChIP-seq (seedling)
- WAKL2 (AT1G16130), wall associated kinase-like 2: ChIP-seq (seedling)
- WAKL5 (AT1G16160), wall associated kinase-like 5: ChIP-seq (seedling)
- GAPCP-2 (AT1G16300), glyceraldehyde-3-phosphate dehydrogenase of plastid 2: ChIP-seq (seedling)
- AT1G17145, RING/U-box superfamily protein: ChIP-seq (seedling)
- AT1G17310, MADS-box transcription factor family protein: ChIP-seq (seedling)
- AT1G17850, Rhodanese/Cell cycle control phosphatase superfamily protein: ChIP-seq (seedling)
- AT1G17860, Kunitz family trypsin and protease inhibitor protein: ChIP-seq (seedling)
- EGY3 (AT1G17870), ethylene-dependent gravitropism-deficient and yellow-green-like 3: ChIP-seq (seedling)
- GER2 (AT1G17890), NAD(P)-binding Rossmann-fold superfamily protein: ChIP-seq (seedling)
- BEE1 (AT1G18400), BR enhanced expression 1: ChIP-seq (seedling)
- AT1G19380, sugar, putative (DUF1195): ChIP-seq (seedling)
- AT1G19540, NmrA-like negative transcriptional regulator family protein: ChIP-seq (seedling)
- GAMMA CA1 (AT1G19580), gamma carbonic anhydrase 1: ChIP-seq (seedling)
- AT1G19930, Galactose oxidase/kelch repeat superfamily protein: ChIP-seq (seedling)
- AT1G20490, AMP-dependent synthetase and ligase family protein: ChIP-seq (seedling)
- OPCL1 (AT1G20510), OPC-8:0 CoA ligase1: ChIP-seq (seedling)
- AT1G20515, ncRNA: ChIP-seq (seedling)
- AT1G20691, ncRNA: ChIP-seq (seedling)
- AT1G20816, outer envelope pore-like protein: ChIP-seq (seedling)
- AT1G21280, Copia-like polyprotein/retrotransposon: ChIP-seq (seedling)
- AT1G21395, uncharacterized protein: ChIP-seq (seedling)
- AT1G21580, Zinc finger C-x8-C-x5-C-x3-H type family protein: ChIP-seq (seedling)
- p24delta5 (AT1G21900), emp24/gp25L/p24 family/GOLD family protein: ChIP-seq (seedling)
- AT1G22520, MICOS complex subunit Mic10-like protein (DUF543): ChIP-seq (seedling)
- PFL (AT1G22780), Ribosomal protein S13/S18 family: ChIP-seq (seedling)
- AT1G23790, dicer-like protein (DUF936): ChIP-seq (seedling)
- BBX15 (AT1G25440), B-box type zinc finger protein with CCT domain-containing protein: ChIP-seq (seedling)
- AT1G26420, FAD-binding Berberine family protein: ChIP-seq (seedling)
- AT1G26620, T-box transcription factor, putative (DUF863): ChIP-seq (seedling)
- AT1G26850, S-adenosyl-L-methionine-dependent methyltransferases superfamily protein: ChIP-seq (seedling)
- AT1G27000, GRIP/coiled-coil protein, putative (DUF1664): ChIP-seq (seedling)
- AT1G27020, plant/protein: ChIP-seq (seedling)
- AT1G27350, Ribosome associated membrane protein RAMP4: ChIP-seq (seedling)
- AT1G27385, phosphoribosylformylglycinamidine synthase: ChIP-seq (seedling)
- GUT2 (AT1G27440), Exostosin family protein: ChIP-seq (seedling)
- APT1 (AT1G27450), adenine phosphoribosyl transferase 1: ChIP-seq (seedling)
- AT1G27480, alpha/beta-Hydrolases superfamily protein: ChIP-seq (seedling)
- AT1G28080, RING finger protein: ChIP-seq (seedling)
- AT1G28160, Integrase-type DNA-binding superfamily protein: ChIP-seq (seedling)
- NSL1 (AT1G28380), MAC/Perforin domain-containing protein: ChIP-seq (seedling)
- HSL1 (AT1G28440), HAESA-like 1: ChIP-seq (seedling)
- AT1G29025, Calcium-binding EF-hand family protein: ChIP-seq (seedling)
- AT1G29179, cysteine/histidine-rich C1 domain protein: ChIP-seq (seedling)
- AT1G29420, SAUR-like auxin-responsive protein family: ChIP-seq (seedling)
- AT1G29460, SAUR-like auxin-responsive protein family: ChIP-seq (seedling)
- AT1G29465, uncharacterized protein: ChIP-seq (seedling)
- AT1G29640, senescence regulator (Protein of unknown function, DUF584): ChIP-seq (seedling)
- CARB (AT1G29900), carbamoyl phosphate synthetase B: ChIP-seq (seedling)
- AT1G31040, PLATZ transcription factor family protein: ChIP-seq (seedling)
- AT1G31410, putrescine-binding periplasmic protein-like protein: ChIP-seq (seedling)
- AT1G31440, SH3 domain-containing protein: ChIP-seq (seedling)
- AT1G32360, Zinc finger (CCCH-type) family protein: ChIP-seq (seedling)
- MIR400 (AT1G32582), ncRNA: ChIP-seq (seedling)
- AT1G32583, tapetum determinant protein: ChIP-seq (seedling)
- AT1G32780, GroES-like zinc-binding dehydrogenase family protein: ChIP-seq (seedling)
- AT1G33265, Transmembrane proteins 14C: ChIP-seq (seedling)
- AT1G33600, Leucine-rich repeat (LRR) family protein: ChIP-seq (seedling)
- AT1G33610, Leucine-rich repeat (LRR) family protein: ChIP-seq (seedling)
- GXMT1 (AT1G33800), glucuronoxylan 4-O-methyltransferase-like protein (DUF579): ChIP-seq (seedling)
- AT1G34640, peptidase: ChIP-seq (seedling)
- AT1G35180, TRAM, LAG1 and CLN8 (TLC) lipid-sensing domain containing protein: ChIP-seq (seedling)
- MLP165 (AT1G35260), MLP-like protein 165: ChIP-seq (seedling)
- AT1G35350, EXS (ERD1/XPR1/SYG1) family protein: ChIP-seq (seedling)
- AT1G42430, inactive purple acid phosphatase-like protein: ChIP-seq (seedling)
- AT1G44050, Cysteine/Histidine-rich C1 domain family protein: ChIP-seq (seedling)
- AT1G44094: ChIP-seq (seedling)
- AT1G44830, Integrase-type DNA-binding superfamily protein: ChIP-seq (seedling)
- AT1G45015, MD-2-related lipid recognition domain-containing protein: ChIP-seq (seedling)
- AT1G45248, Nucleolar histone methyltransferase-related protein: ChIP-seq (seedling)
- AT1G47278, uncharacterized protein: ChIP-seq (seedling)
- AT1G47970, nucleolin: ChIP-seq (seedling)
- AT1G48330, SsrA-binding protein: ChIP-seq (seedling)
- AT1G48830, Ribosomal protein S7e family protein: ChIP-seq (seedling)
- AT1G49245, Prefoldin chaperone subunit family protein: ChIP-seq (seedling)
- AT1G49310, uncharacterized protein: ChIP-seq (seedling)
- USPL1 (AT1G49320), unknown seed protein like 1: ChIP-seq (seedling)
- ABF1 (AT1G49720), abscisic acid responsive element-binding factor 1: ChIP-seq (seedling)
- AT1G49850, RING/U-box superfamily protein: ChIP-seq (seedling)
- AT1G50000, methyltransferase: ChIP-seq (seedling)
- TUA2 (AT1G50010), tubulin alpha-2 chain: ChIP-seq (seedling)
- AT1G50190, Cysteine/Histidine-rich C1 domain family protein: ChIP-seq (seedling)
- AT1G50750, aminotransferase-like, mobile domain protein: ChIP-seq (seedling)
- ATHB-15 (AT1G52150), Homeobox-leucine zipper family protein / lipid-binding START domain-containing protein: ChIP-seq (seedling)
- AT1G52200, PLAC8 family protein: ChIP-seq (seedling)
- AT1G52220, CURVATURE THYLAKOID protein: ChIP-seq (seedling)
- CDT1 (AT1G52827), cadmium tolerance 1: ChIP-seq (seedling)
- IAA6 (AT1G52830), indole-3-acetic acid 6: ChIP-seq (seedling)
- AT1G53025, Ubiquitin-conjugating enzyme family protein: ChIP-seq (seedling)
- AT1G53110, proton pump-interactor: ChIP-seq (seedling)
- AT1G53163, membrane-associated kinase regulator: ChIP-seq (seedling)
- PAE1 (AT1G53850), 20S proteasome alpha subunit E1: ChIP-seq (seedling)
- AT1G54500, Rubredoxin-like superfamily protein: ChIP-seq (seedling)
- AT1G55210, Disease resistance-responsive (dirigent-like protein) family protein: ChIP-seq (seedling)
- AT1G55750, BSD domain (BTF2-like transcription factors, Synapse-associated proteins and DOS2-like proteins): ChIP-seq (seedling)
- CSLE1 (AT1G55850), cellulose synthase like E1: ChIP-seq (seedling)
- AT1G56000, FAD/NAD(P)-binding oxidoreductase family protein: ChIP-seq (seedling)
- AT1G56140, Leucine-rich repeat transmembrane protein kinase: ChIP-seq (seedling)
- PP2-B13 (AT1G56240), phloem protein 2-B13: ChIP-seq (seedling)
- AT1G56540, Disease resistance protein (TIR-NBS-LRR class) family: ChIP-seq (seedling)
- AT1G59950, NAD(P)-linked oxidoreductase superfamily protein: ChIP-seq (seedling)
- AT1G59960, NAD(P)-linked oxidoreductase superfamily protein: ChIP-seq (seedling)
- AT1G59970, Matrixin family protein: ChIP-seq (seedling)
- AT1G60630, Leucine-rich repeat protein kinase family protein: ChIP-seq (seedling)
- AT1G62030, Cysteine/Histidine-rich C1 domain family protein: ChIP-seq (seedling)
- AT1G63855, Putative methyltransferase family protein: ChIP-seq (seedling)
- TOM7-2 (AT1G64220), translocase of outer membrane 7 kDa subunit 2: ChIP-seq (seedling)
- RHD1 (AT1G64440), NAD(P)-binding Rossmann-fold superfamily protein: ChIP-seq (seedling)
- ENODL8 (AT1G64640), early nodulin-like protein 8: ChIP-seq (seedling)
- XTH17 (AT1G65310), xyloglucan endotransglucosylase/hydrolase 17: ChIP-seq (seedling)
- WRKY67 (AT1G66550), WRKY DNA-binding protein 67: ChIP-seq (seedling)
- AT1G66830, Leucine-rich repeat protein kinase family protein: ChIP-seq (seedling)
- AT1G67105, ncRNA: ChIP-seq (seedling)
- AT1G67820, Protein phosphatase 2C family protein: ChIP-seq (seedling)
- BBX27 (AT1G68190), B-box zinc finger family protein: ChIP-seq (seedling)
- AT1G68220, aerobic coproporphyrinogen-III oxidase (DUF1218): ChIP-seq (seedling)
- ELF5A-3 (AT1G69410), eukaryotic elongation factor 5A-3: ChIP-seq (seedling)
- AT1G69450, Early-responsive to dehydration stress protein (ERD4): ChIP-seq (seedling)
- CUL3B (AT1G69670), cullin 3B: ChIP-seq (seedling)
- AT1G69680, ran guanine nucleotide release factor, putative (Mog1/PsbP/DUF1795-like photosystem II reaction center PsbP family protein): ChIP-seq (seedling)
- AT1G69710, Regulator of chromosome condensation (RCC1) family with FYVE zinc finger domain-containing protein: ChIP-seq (seedling)
- AT1G70080, Terpenoid cyclases/Protein prenyltransferases superfamily protein: ChIP-seq (seedling)
- AOAT2 (AT1G70580), alanine-2-oxoglutarate aminotransferase 2: ChIP-seq (seedling)
- AT1G70590, F-box family protein: ChIP-seq (seedling)
- AT1G70600, Ribosomal protein L18e/L15 superfamily protein: ChIP-seq (seedling)
- ABCB26 (AT1G70610), transporter associated with antigen processing protein 1: ChIP-seq (seedling)
- MMZ2 (AT1G70660), MMS ZWEI homologue 2: ChIP-seq (seedling)
- AT1G70950, TPX2 (targeting protein for Xklp2) protein family: ChIP-seq (seedling)
- ERO1 (AT1G72280), endoplasmic reticulum oxidoreductins 1: ChIP-seq (seedling)
- AT1G72920, Toll-Interleukin-Resistance (TIR) domain family protein: ChIP-seq (seedling)
- AT1G73050, Glucose-methanol-choline (GMC) oxidoreductase family protein: ChIP-seq (seedling)
- LPA3 (AT1G73060), Low PSII Accumulation 3: ChIP-seq (seedling)
- SUS6 (AT1G73370), sucrose synthase 6: ChIP-seq (seedling)
- AT1G73380, uncharacterized protein: ChIP-seq (seedling)
- BEE3 (AT1G73830), BR enhanced expression 3: ChIP-seq (seedling)
- ORA47 (AT1G74930), Integrase-type DNA-binding superfamily protein: ChIP-seq (seedling)
- GH9B7 (AT1G75680), glycosyl hydrolase 9B7: ChIP-seq (seedling)
- EMB1793 (AT1G76060), LYR family of Fe/S cluster biogenesis protein: ChIP-seq (seedling)
- AT1G76210, DUF241 domain protein, putative (DUF241): ChIP-seq (seedling)
- AT1G76220, hypothetical protein (DUF241): ChIP-seq (seedling)
- AT1G77200, Integrase-type DNA-binding superfamily protein: ChIP-seq (seedling)
- NIA1 (AT1G77760), nitrate reductase 1: ChIP-seq (seedling)
- AT1G77910, uncharacterized protein: ChIP-seq (seedling)
- TPPB (AT1G78090), trehalose-6-phosphate phosphatase: ChIP-seq (seedling)
- AT1G78310, VQ motif-containing protein: ChIP-seq (seedling)
- AT1G78460, SOUL heme-binding family protein: ChIP-seq (seedling)
- NUA (AT1G79280), nuclear pore anchor: ChIP-seq (seedling)
- MC7 (AT1G79310), metacaspase 7: ChIP-seq (seedling)
- ALIS5 (AT1G79450), ALA-interacting subunit 5: ChIP-seq (seedling)
- SGB1 (AT1G79820), Major facilitator superfamily protein: ChIP-seq (seedling)
- DGR1 (AT1G80240), choice-of-anchor C domain protein, putative (Protein of unknown function, DUF642): ChIP-seq (seedling)
- FDM5 (AT1G80790), XH/XS domain-containing protein: ChIP-seq (seedling)
- AT2G01410, NHL domain-containing protein: ChIP-seq (seedling)
- PAHX (AT2G01490), phytanoyl-CoA dioxygenase (PhyH) family protein: ChIP-seq (seedling)
- AT2G01610, Plant invertase/pectin methylesterase inhibitor superfamily protein: ChIP-seq (seedling)
- PUX2 (AT2G01650), plant UBX domain-containing protein 2: ChIP-seq (seedling)
- AT2G01755, uncharacterized protein: ChIP-seq (seedling)
- PAP7 (AT2G01880), purple acid phosphatase 7: ChIP-seq (seedling)
- AT2G02160, CCCH-type zinc finger family protein: ChIP-seq (seedling)
- PP2-B10 (AT2G02360), phloem protein 2-B10: ChIP-seq (seedling)
- AT2G02370, SNARE associated Golgi protein family: ChIP-seq (seedling)
- AT2G03020, Heat shock protein HSP20/alpha crystallin family: ChIP-seq (seedling)
- MED8 (AT2G03070), mediator subunit 8: ChIP-seq (seedling)
- AT2G03550, alpha/beta-Hydrolases superfamily protein: ChIP-seq (seedling)
- AT2G04080, MATE efflux family protein: ChIP-seq (seedling)
- ZAP1 (AT2G04880), zinc-dependent activator protein-1: ChIP-seq (seedling)
- AT2G05812, ncRNA: ChIP-seq (seedling)
- AT2G06040, F-box/LRR protein: ChIP-seq (seedling)
- PLA2-ALPHA (AT2G06925), Phospholipase A2 family protein: ChIP-seq (seedling)
- CRCK3 (AT2G11520), calmodulin-binding receptor-like cytoplasmic kinase 3: ChIP-seq (seedling)
- AT2G14080, Disease resistance protein (TIR-NBS-LRR class) family: ChIP-seq (seedling)
- FUT4 (AT2G15390), fucosyltransferase 4: ChIP-seq (seedling)
- SQN (AT2G15790), peptidyl-prolyl cis-trans isomerase / cyclophilin-40 (CYP40) / rotamase: ChIP-seq (seedling)
- AT2G15830, uncharacterized protein: ChIP-seq (seedling)
- AT2G17280, Phosphoglycerate mutase family protein: ChIP-seq (seedling)
- AT2G17630, Pyridoxal phosphate (PLP)-dependent transferases superfamily protein: ChIP-seq (seedling)
- ATSERAT3;1 (AT2G17640), Trimeric LpxA-like enzymes superfamily protein: ChIP-seq (seedling)
- AT2G17760, Eukaryotic aspartyl protease family protein: ChIP-seq (seedling)
- VPS35A (AT2G17790), vacuolar protein sorting-associated 35A-like protein: ChIP-seq (seedling)
- AT2G19210, Leucine-rich repeat transmembrane protein kinase protein: ChIP-seq (seedling)
- KEA4 (AT2G19600), K+ efflux antiporter 4: ChIP-seq (seedling)
- AT2G19650, Cysteine/Histidine-rich C1 domain family protein: ChIP-seq (seedling)
- HXK2 (AT2G19860), hexokinase 2: ChIP-seq (seedling)
- RPT2b (AT2G20140), AAA-type ATPase family protein: ChIP-seq (seedling)
- AT2G20142, Toll-Interleukin-Resistance (TIR) domain family protein: ChIP-seq (seedling)
- AT2G20250, uncharacterized protein: ChIP-seq (seedling)
- EXPB1 (AT2G20750), expansin B1: ChIP-seq (seedling)
- AT2G20835, uncharacterized protein: ChIP-seq (seedling)
- AT2G21210, SAUR-like auxin-responsive protein family: ChIP-seq (seedling)
- APL4 (AT2G21590), Glucose-1-phosphate adenylyltransferase family protein: ChIP-seq (seedling)
- SKIP6 (AT2G21950), SKP1 interacting partner 6: ChIP-seq (seedling)
- MIPS2 (AT2G22240), myo-inositol-1-phosphate synthase 2: ChIP-seq (seedling)
- AT2G24360, Protein kinase superfamily protein: ChIP-seq (seedling)
- WRKY17 (AT2G24570), WRKY DNA-binding protein 17: ChIP-seq (seedling)
- TAT3 (AT2G24850), tyrosine aminotransferase 3: ChIP-seq (seedling)
- AT2G25260, Hyp O-arabinosyltransferase-like protein: ChIP-seq (seedling)
- VAMP712 (AT2G25340), vesicle-associated membrane protein 712: ChIP-seq (seedling)
- UGT76D1 (AT2G26480), UDP-glucosyl transferase 76D1: ChIP-seq (seedling)
- CYP705A8 (AT2G27000), cytochrome P450, family 705, subfamily A, polypeptide 8: ChIP-seq (seedling)
- CYP705A9 (AT2G27010), cytochrome P450, family 705, subfamily A, polypeptide 9: ChIP-seq (seedling)
- AT2G27310, F-box family protein: ChIP-seq (seedling)
- FUC1 (AT2G28100), alpha-L-fucosidase 1: ChIP-seq (seedling)
- ACA2 (AT2G28210), alpha carbonic anhydrase 2: ChIP-seq (seedling)
- AT2G28460, Cysteine/Histidine-rich C1 domain family protein: ChIP-seq (seedling)
- LBD11 (AT2G28500), LOB domain-containing protein 11: ChIP-seq (seedling)
- AT2G28570, uncharacterized protein: ChIP-seq (seedling)
- AT2G28671, uncharacterized protein: ChIP-seq (seedling)
- GSTU3 (AT2G29470), glutathione S-transferase tau 3: ChIP-seq (seedling)
- GSTU1 (AT2G29490), glutathione S-transferase TAU 1: ChIP-seq (seedling)
- AT2G29670, Tetratricopeptide repeat (TPR)-like superfamily protein: ChIP-seq (seedling)
- AT2G29710, UDP-Glycosyltransferase superfamily protein: ChIP-seq (seedling)
- AT2G29770, Galactose oxidase/kelch repeat superfamily protein: ChIP-seq (seedling)
- AT2G30150, UDP-Glycosyltransferase superfamily protein: ChIP-seq (seedling)
- WRKY25 (AT2G30250), WRKY DNA-binding protein 25: ChIP-seq (seedling)
- LGT5 (AT2G30575), los glycosyltransferase 5: ChIP-seq (seedling)
- MYB14 (AT2G31180), myb domain protein 14: ChIP-seq (seedling)
- GUN1 (AT2G31400), s uncoupled 1: ChIP-seq (seedling)
- AT2G31480, uncharacterized protein: ChIP-seq (seedling)
- SAR1 (AT2G33120), SUPPRESSOR OF AUXIN RESISTANCE1: ChIP-seq (seedling)
- LYK5 (AT2G33580), Protein kinase superfamily protein: ChIP-seq (seedling)
- AT2G33585, subtilisin-like protease: ChIP-seq (seedling)
- AT2G34186, uncharacterized protein: ChIP-seq (seedling)
- AT2G34355, Major facilitator superfamily protein: ChIP-seq (seedling)
- AT2G34610, cotton fiber protein: ChIP-seq (seedling)
- AT2G35640, Homeodomain-like superfamily protein: ChIP-seq (seedling)
- AT2G35840, Sucrose-6F-phosphate phosphohydrolase family protein: ChIP-seq (seedling)
- ZPR4 (AT2G36307), ncRNA: ChIP-seq (seedling)
- SBE2.1 (AT2G36390), starch branching enzyme 2.1: ChIP-seq (seedling)
- DML1 (AT2G36490), demeter-like 1: ChIP-seq (seedling)
- MAT3 (AT2G36880), methionine adenosyltransferase 3: ChIP-seq (seedling)
- RAX2 (AT2G36890), Duplicated homeodomain-like superfamily protein: ChIP-seq (seedling)
- ABCI16 (AT2G37300), uncharacterized protein: ChIP-seq (seedling)
- AT2G37700, Fatty acid hydroxylase superfamily: ChIP-seq (seedling)
- ZFP10 (AT2G37740), zinc-finger protein 10: ChIP-seq (seedling)
- PHT4;2 (AT2G38060), phosphate transporter 4;2: ChIP-seq (seedling)
- FAC1 (AT2G38280), AMP deaminase, putative / myoadenylate deaminase: ChIP-seq (seedling)
- WRKY33 (AT2G38470), WRKY DNA-binding protein 33: ChIP-seq (seedling)
- AT2G38790, uncharacterized protein: ChIP-seq (seedling)
- JAL22 (AT2G39310), jacalin-related lectin 22: ChIP-seq (seedling)
- ABCG1 (AT2G39350), ABC-2 type transporter family protein: ChIP-seq (seedling)
- CYT1 (AT2G39770), Glucose-1-phosphate adenylyltransferase family protein: ChIP-seq (seedling)
- HOS1 (AT2G39810), ubiquitin-protein ligase: ChIP-seq (seedling)
- COI1 (AT2G39940), RNI-like superfamily protein: ChIP-seq (seedling)
- AT2G39975, uncharacterized protein: ChIP-seq (seedling)
- NRPD1B (AT2G40030), nuclear RNA polymerase D1B: ChIP-seq (seedling)
- ELF4 (AT2G40080), EARLY FLOWERING-like protein (DUF1313): ChIP-seq (seedling)
- AT2G40480, WEB family protein (DUF827): ChIP-seq (seedling)
- AT2G41050, PQ-loop repeat family protein / transmembrane family protein: ChIP-seq (seedling)
- AT2G41090, Calcium-binding EF-hand family protein: ChIP-seq (seedling)
- AT2G41150, plant/protein: ChIP-seq (seedling)
- AT2G41450, N-acetyltransferase: ChIP-seq (seedling)
- GPT (AT2G41490), UDP-glcnac-adolichol phosphate glcnac-1-p-transferase: ChIP-seq (seedling)
- AT2G41600, Mitochondrial glycoprotein family protein: ChIP-seq (seedling)
- AT2G41610, uncharacterized protein: ChIP-seq (seedling)
- SPL9 (AT2G42200), squamosa promoter binding protein-like 9: ChIP-seq (seedling)
- BZIP34 (AT2G42380), Basic-leucine zipper (bZIP) transcription factor family protein: ChIP-seq (seedling)
- AT2G42485, ncRNA: ChIP-seq (seedling)
- AT2G42490, Copper amine oxidase family protein: ChIP-seq (seedling)
- AT2G42700, vesicle docking protein: ChIP-seq (seedling)
- AT2G42720, FBD, F-box, Skp2-like and Leucine Rich Repeat domains containing protein: ChIP-seq (seedling)
- AT2G42975, myosin-G heavy chain-like protein: ChIP-seq (seedling)
- AT2G43240, Nucleotide-sugar transporter family protein: ChIP-seq (seedling)
- AT2G43420, 3-beta hydroxysteroid dehydrogenase/isomerase family protein: ChIP-seq (seedling)
- AT2G43590, Chitinase family protein: ChIP-seq (seedling)
- UGT74F2 (AT2G43820), UDP-glucosyltransferase 74F2: ChIP-seq (seedling)
- AT2G44280, Major facilitator superfamily protein: ChIP-seq (seedling)
- AT2G44360, ecotropic viral integration site protein: ChIP-seq (seedling)
- AT2G44380, Cysteine/Histidine-rich C1 domain family protein: ChIP-seq (seedling)
- AT2G44510, CDK inhibitor P21 binding protein: ChIP-seq (seedling)
- AT2G45290, Transketolase: ChIP-seq (seedling)
- BAM7 (AT2G45880), beta-amylase 7: ChIP-seq (seedling)
- ROPGEF4 (AT2G45890), RHO guanyl-nucleotide exchange factor 4: ChIP-seq (seedling)
- AT2G45910, U-box domain-containing protein kinase family protein: ChIP-seq (seedling)
- AT2G45990, ribosomal RNA small subunit methyltransferase G: ChIP-seq (seedling)
- AT2G46140, Late embryogenesis abundant protein: ChIP-seq (seedling)
- AT2G46160, RING/U-box superfamily protein: ChIP-seq (seedling)
- AT2G46170, Reticulon family protein: ChIP-seq (seedling)
- AT2G46290, Transducin/WD40 repeat-like superfamily protein: ChIP-seq (seedling)
- AT2G46300, Late embryogenesis abundant (LEA) hydroxyproline-rich glycoprotein family: ChIP-seq (seedling)
- GulLO2 (AT2G46750), D-arabinono-1,4-lactone oxidase family protein: ChIP-seq (seedling)
- CCA1 (AT2G46830), circadian clock associated 1: ChIP-seq (seedling)
- IAA20 (AT2G46990), indole-3-acetic acid inducible 20: ChIP-seq (seedling)
- AT2G47350, HIT zinc finger and PAPA-1-like domain-containing protein: ChIP-seq (seedling)
- AT2G47370, Calcium-dependent phosphotriesterase superfamily protein: ChIP-seq (seedling)
- AT2G47830, Cation efflux family protein: ChIP-seq (seedling)
- HYP1 (AT3G01100), hypothetical protein 1: ChIP-seq (seedling)
- CFM2 (AT3G01370), CRM family member 2: ChIP-seq (seedling)
- AT3G01740, Mitochondrial ribosomal protein L37: ChIP-seq (seedling)
- AT3G01930, Major facilitator superfamily protein: ChIP-seq (seedling)
- WRKY45 (AT3G01970), WRKY DNA-binding protein 45: ChIP-seq (seedling)
- RTFL19 (AT3G02493), ROTUNDIFOLIA like 19: ChIP-seq (seedling)
- VTC4 (AT3G02870), Inositol monophosphatase family protein: ChIP-seq (seedling)
- AT3G03456: ChIP-seq (seedling)
- AT3G03773, HSP20-like chaperones superfamily protein: ChIP-seq (seedling)
- AT3G04650, FAD/NAD(P)-binding oxidoreductase family protein: ChIP-seq (seedling)
- AT3G05180, GDSL-like Lipase/Acylhydrolase superfamily protein: ChIP-seq (seedling)
- AT3G05500, Rubber elongation factor protein (REF): ChIP-seq (seedling)
- AT3G05670, RING/U-box protein: ChIP-seq (seedling)
- AT3G05700, Drought-responsive family protein: ChIP-seq (seedling)
- NP3 (AT3G06030), NPK1-related protein kinase 3: ChIP-seq (seedling)
- AT3G07540, Actin-binding FH2 (formin homology 2) family protein: ChIP-seq (seedling)
- AT3G08600, transmembrane protein, putative (DUF1191): ChIP-seq (seedling)
- AT3G08840, D-alanine-D-alanine ligase family: ChIP-seq (seedling)
- AT3G08870, Concanavalin A-like lectin protein kinase family protein: ChIP-seq (seedling)
- AT3G08880, plectin-like protein: ChIP-seq (seedling)
- AT3G08930, LMBR1-like membrane protein: ChIP-seq (seedling)
- ATERDJ3A (AT3G08970), DNAJ heat shock N-terminal domain-containing protein: ChIP-seq (seedling)
- AT3G09060, Pentatricopeptide repeat (PPR) superfamily protein: ChIP-seq (seedling)
- AT3G09430, peptide transporter family protein: ChIP-seq (seedling)
- MCM8 (AT3G09660), minichromosome maintenance 8: ChIP-seq (seedling)
- APEM9 (AT3G10572), 3-phosphoinositide-dependent protein kinase-1: ChIP-seq (seedling)
- CAT7 (AT3G10600), cationic amino acid transporter 7: ChIP-seq (seedling)
- FAD7 (AT3G11170), fatty acid desaturase 7: ChIP-seq (seedling)
- AT3G11640, uncharacterized protein: ChIP-seq (seedling)
- ANT1 (AT3G11900), aromatic and neutral transporter 1: ChIP-seq (seedling)
- HST (AT3G11945), homogentisate prenyltransferase: ChIP-seq (seedling)
- ACT11 (AT3G12110), actin-11: ChIP-seq (seedling)
- TGA6 (AT3G12250), TGACG motif-binding factor 6: ChIP-seq (seedling)
- AT3G12290, Amino acid dehydrogenase family protein: ChIP-seq (seedling)
- ALIS1 (AT3G12740), ALA-interacting subunit 1: ChIP-seq (seedling)
- AT3G12830, SAUR-like auxin-responsive protein family: ChIP-seq (seedling)
- AT3G12910, NAC (No Apical Meristem) domain transcriptional regulator superfamily protein: ChIP-seq (seedling)
- AT3G13225, WW domain-containing protein: ChIP-seq (seedling)
- BRL3 (AT3G13380), BRI1-like 3: ChIP-seq (seedling)
- AT3G13432, uncharacterized protein: ChIP-seq (seedling)
- AT3G13435, uncharacterized protein: ChIP-seq (seedling)
- AT3G13480, nuclear polyadenylated RNA-binding protein: ChIP-seq (seedling)
- AT3G13780, SMAD/FHA domain-containing protein: ChIP-seq (seedling)
- AT3G14380, Uncharacterized protein family (UPF0497): ChIP-seq (seedling)
- AT3G15530, S-adenosyl-L-methionine-dependent methyltransferases superfamily protein: ChIP-seq (seedling)
- AT3G15640, Rubredoxin-like superfamily protein: ChIP-seq (seedling)
- MBD11 (AT3G15790), methyl-CPG-binding domain 11: ChIP-seq (seedling)
- PIFI (AT3G15840), post-illumination chlorophyll fluorescence increase: ChIP-seq (seedling)
- FAD5 (AT3G15850), fatty acid desaturase 5: ChIP-seq (seedling)
- PBP1 (AT3G16420), pinoid-binding protein 1: ChIP-seq (seedling)
- HEB2 (AT3G16730), condensin-2 complex subunit H2-like protein: ChIP-seq (seedling)
- AT3G16780, Ribosomal protein L19e family protein: ChIP-seq (seedling)
- GATA17 (AT3G16870), GATA transcription factor 17: ChIP-seq (seedling)
- mtLPD2 (AT3G17240), lipoamide dehydrogenase 2: ChIP-seq (seedling)
- ENA (AT3G17668), DnaJ/Hsp40 cysteine-rich domain superfamily protein: ChIP-seq (seedling)
- CNBT1 (AT3G17700), cyclic nucleotide-binding transporter 1: ChIP-seq (seedling)
- GAD5 (AT3G17760), glutamate decarboxylase 5: ChIP-seq (seedling)
- UMAMIT4 (AT3G18200), nodulin MtN21 /EamA-like transporter family protein: ChIP-seq (seedling)
- AT3G18210, 2-oxoglutarate (2OG) and Fe(II)-dependent oxygenase superfamily protein: ChIP-seq (seedling)
- MKS1 (AT3G18690), MAP kinase substrate 1: ChIP-seq (seedling)
- ETP1 (AT3G18980), EIN2 targeting protein1: ChIP-seq (seedling)
- VRN1 (AT3G18990), AP2/B3-like transcriptional factor family protein: ChIP-seq (seedling)
- AT3G19300, Protein kinase superfamily protein: ChIP-seq (seedling)
- AT3G19540, glutamyl-tRNA (Gln) amidotransferase subunit A (DUF620): ChIP-seq (seedling)
- VPS9A (AT3G19770), Vacuolar sorting protein 9 (VPS9) domain-containing protein: ChIP-seq (seedling)
- AT3G19870, AP-5 complex subunit beta-like protein: ChIP-seq (seedling)
- CYP705A19 (AT3G20100), cytochrome P450, family 705, subfamily A, polypeptide 19: ChIP-seq (seedling)
- AT3G20150, Kinesin motor family protein: ChIP-seq (seedling)
- AT3G20395, RING/U-box superfamily protein: ChIP-seq (seedling)
- PAP18 (AT3G20500), purple acid phosphatase 18: ChIP-seq (seedling)
- PSBTN (AT3G21055), photosystem II subunit T: ChIP-seq (seedling)
- AT3G21690, MATE efflux family protein: ChIP-seq (seedling)
- UGT71B8 (AT3G21800), UDP-glucosyl transferase 71B8: ChIP-seq (seedling)
- OASA2 (AT3G22460), O-acetylserine (thiol) lyase (OAS-TL) isoform A2: ChIP-seq (seedling)
- AT3G22570, Bifunctional inhibitor/lipid-transfer protein/seed storage 2S albumin superfamily protein: ChIP-seq (seedling)
- AT3G23300, S-adenosyl-L-methionine-dependent methyltransferases superfamily protein: ChIP-seq (seedling)
- AT3G23633, F-box associated ubiquitination effector family protein: ChIP-seq (seedling)
- SBP3 (AT3G23800), selenium-binding protein 3: ChIP-seq (seedling)
- AT3G24093, Paired amphipathic helix (PAH2) superfamily protein: ChIP-seq (seedling)
- AT3G24670, Pectin lyase-like superfamily protein: ChIP-seq (seedling)
- AT3G25400, dCTP pyrophosphatase-like protein: ChIP-seq (seedling)
- AT3G25590, micronuclear linker histone polyprotein-like protein: ChIP-seq (seedling)

Regulon: HAT22 regulon
Regulator gene: AT4G37790, Homeobox-leucine zipper protein family
